microRNA: hsa-miR-1306-5p
Species: Homo sapiens
Database: miRTarBase
Content: experimentally tested microRNA to target interactions; genes are those of the organism named

Repressed targets with strong evidence (1):
- METTL14 (methyltransferase 14, N6-adenosine-methyltransferase non-catalytic subunit): Luciferase reporter assay, Western blotting, qRT-PCR (site UCUAAAUUUGAUAGGGGAGGUGG); PMID 36118827

Weak evidence from HITS-CLIP, PMID 19536157 (24):
- CBL (Cbl proto-oncogene)
- PARVB (parvin beta)
- LMTK2 (lemur tail kinase 2)
- ALDH1L2 (aldehyde dehydrogenase 1 family member L2)
- PTK6 (protein tyrosine kinase 6)
- SHROOM4 (shroom family member 4)
- HLA-B (major histocompatibility complex, class I, B)
- GARIN1A (golgi associated RAB2 interactor 1A)
- SKIDA1 (SKI/DACH domain containing 1)
- MBOAT2 (membrane bound glycerophospholipid O-acyltransferase 2)
- MTMR6 (myotubularin related protein 6)
- PPP1R12C (protein phosphatase 1 regulatory subunit 12C)
- PDS5A (PDS5 cohesin associated factor A)
- HLCS (holocarboxylase synthetase)
- ZNF486 (zinc finger protein 486)
- TRUB2 (TruB pseudouridine synthase family member 2)
- IPPK (inositol-pentakisphosphate 2-kinase)
- CPLX2 (complexin 2)
- TMEM201 (transmembrane protein 201)
- GM2A (ganglioside GM2 activator)
- TNPO2 (transportin 2)
- METTL21A (methyltransferase 21A, HSPA lysine)
- PEA15 (proliferation and apoptosis adaptor protein 15)
- RIMKLA (ribosomal modification protein rimK like family member A)

Weak evidence from HITS-CLIP, PMID 23313552 (6):
- APOL1 (apolipoprotein L1)
- KLHL27 (kelch like family member 27)
- XTBD1 (XRN2 binding domain containing 1)
- KCND3 (potassium voltage-gated channel subfamily D member 3)
- LAX1 (lymphocyte transmembrane adaptor 1)
- LACTB (lactamase beta)

Weak evidence from HITS-CLIP, PMID 23824327 (121):
A2ML1, ABLIM1, AGO3, ALG1, APCDD1, ATM, BBS5, BCL10, BHLHE22, BRD4, C17orf75, C3, C6orf132, CCDC134, CCDC171, CCRL2, CDC42BPG, CISD3, CMBL, CRCP, CSRP1, CWF19L1, CXorf38, CYCS, DENND5B,
DIAPH1, DZIP1L, EPCIP, EPHX2, ERAP2, ETF1, FADS1, FAM120AOS, FAM177A1, FBXO44, FITM2, FPR1, GALM, GJB1, HES2, HINT1, IFNAR1, IFNE, IKZF2, INKA2, JAKMIP3, KCNK6, KLB, KLHL7, KRT74,
L2HGDH, LHFPL2, LRRC8B, LSM10, MAFK, MAPKBP1, MED28, MICA, MRPL36, MSANTD3, MYO1F, NDST1, NFKBID, NKAP, NPTXR, NRIP3, NXPE2, NYAP2, PACS1, PBOV1, PCDH11X, PCDH11Y, PDE4C, POFUT1, POLR3K,
QRSL1, RAB11FIP1, RNF115, RNF14, RNF157, RNF170, RPL34, RTN2, SCRG1, SERPINC1, SLC10A7, SLC25A45, SLC4A1, SOX7, SPATA21, SRGAP1, STEEP1, SUGT1, TIMM29, TLNRD1, TMEM109, TMEM167A, TMOD2, TRIM65, TRIM66,
TTC4, UGGT1, VSIG1, VSIG10, WIPF3, XRCC2, ZBTB16, ZBTB20, ZKSCAN1, ZKSCAN4, ZNF207, ZNF284, ZNF286A, ZNF431, ZNF446, ZNF487, ZNF516, ZNF554, ZNF566, ZNF829, ZNF99

Weak evidence from HITS-CLIP, PMID 28735896 (2):
NKX6-3 USH1G

Weak evidence from PAR-CLIP, HITS-CLIP, PMID 21572407 (1):
- F2 (coagulation factor II, thrombin)

Weak evidence from PAR-CLIP, PMID 20371350 (4):
- DGKE (diacylglycerol kinase epsilon)
- GRWD1 (glutamate rich WD repeat containing 1)
- AGMAT (agmatinase (putative))
- MRPS14 (mitochondrial ribosomal protein S14)

Weak evidence from PAR-CLIP, PMID 21572407 (5):
- MED12L (mediator complex subunit 12L)
- SAMD5 (sterile alpha motif domain containing 5)
- CRK (CRK proto-oncogene, adaptor protein)
- DNAJC28 (DnaJ heat shock protein family (Hsp40) member C28)
- CNKSR3 (CNKSR family member 3)

Weak evidence from PAR-CLIP, PMID 22012620 (13):
- AKIRIN1 (akirin 1)
- APOBEC3D (apolipoprotein B mRNA editing enzyme catalytic subunit 3D)
- FBXL19 (F-box and leucine rich repeat protein 19)
- GID8 (GID complex subunit 8 homolog)
- KCNN1 (potassium calcium-activated channel subfamily N member 1)
- KIAA1549 (KIAA1549)
- NOM1 (nucleolar protein with MIF4G domain 1)
- NRL (neural retina leucine zipper)
- PLGRKT (plasminogen receptor with a C-terminal lysine)
- SMOC1 (SPARC related modular calcium binding 1)
- SNRPD3 (small nuclear ribonucleoprotein D3 polypeptide)
- SORCS2 (sortilin related VPS10 domain containing receptor 2)
- WAPL (WAPL cohesin release factor)

Weak evidence from PAR-CLIP, PMID 22291592 (2):
GPS1, TNFAIP2

Weak evidence from PAR-CLIP, PMID 23446348 (1):
- GSR (glutathione-disulfide reductase)

Weak evidence from PAR-CLIP, PMID 23592263 (6):
- CNNM4 (cyclin and CBS domain divalent metal cation transport mediator 4)
- DNAJC10 (DnaJ heat shock protein family (Hsp40) member C10)
- MCC (MCC regulator of Wnt signaling pathway)
- TET3 (tet methylcytosine dioxygenase 3)
- TMEM126B (transmembrane protein 126B)
- ZNF784 (zinc finger protein 784)

Weak evidence from PAR-CLIP, PMID 26701625 (4):
- ZNF669 (zinc finger protein 669)
- KMT2D (lysine methyltransferase 2D)
- IER3 (immediate early response 3)
- XPC (XPC complex subunit, DNA damage recognition and repair factor)

Weak evidence from PAR-CLIP, PMID 27292025 (10):
- AOPEP (aminopeptidase O (putative))
- ARFGEF3 (ARFGEF family member 3)
- CLDN16 (claudin 16)
- GOLGA2 (golgin A2)
- GRM6 (glutamate metabotropic receptor 6)
- RABL3 (RAB, member of RAS oncogene family like 3)
- SPPL2A (signal peptide peptidase like 2A)
- TIGAR (TP53 induced glycolysis regulatory phosphatase)
- TTC9C (tetratricopeptide repeat domain 9C)
- ZNF101 (zinc finger protein 101)
